Organism: Homo sapiens

Steps (the source gives no order; links and order are inferred where one step's product is used by another):

Step 1: Complex assembly
Ligand [extracellular region] + B2AR/G-alpha-s/G-gamma/G-beta/GDP → Ligand/B2AR/G-gamma/G-beta + G-alpha-s/GTP
Where:
  Ligand = any of MIP-1beta (CCL4), NT (neurotransmitter), ET-1 (EDN1), gp120 (155971), CPI-17 activating receptor ligand, Epinephrine, Angiotensin II (AGT), fMLP, thrombofort (F2), SDF-1 (CXCL12), EOTAXIN (CCL11), Forskolin, befar (tn), Beta-adrenergic agonists
  B2AR/G-alpha-s/G-gamma/G-beta/GDP = complex of guanosine diphosphate, G-gamma (GNGT1), B2AR (ADRB2), G-alpha-S (GNAS), G-beta (GNB1)
  Ligand/B2AR/G-gamma/G-beta = complex of G-gamma (GNGT1), B2AR (ADRB2), Ligand, G-beta (GNB1)
  G-alpha-s/GTP = complex of G-alpha-S (GNAS), gtp
Followed by: step 4, step 2

Step 2
3',5'-cyclic amp synthetase (ADCY1) → 3',5'-cyclic amp synthetase (ADCY1) {active}
Catalyst: G-alpha-s/GTP
Followed by: step 3

Step 3
atp → cyclic amp
Catalyst: 3',5'-cyclic amp synthetase (ADCY1) {active}
Followed by: step 4

Step 4: Complex assembly
Ligand/B2AR/G-gamma/G-beta + PKA/CFTR/Ezrin/EBP500/EBP50 → CFTR {active} + Ligand/B2AR/G-gamma/G-beta/PKA/CFTR/Ezrin/EBP50/EBP50
Catalyst: cyclic amp
Where:
  PKA/CFTR/Ezrin/EBP500/EBP50 = complex of 2 EBP50 (NHERF1), PKA catalytic gamma (PRKACG), Ezrin, PKA regulatory type II beta (PRKAR2B), CFTR, PKA regulatory type I beta (PRKAR1B), PKA catalytic beta (PRKACB), PKA regulatory type II alpha (PRKAR2A), PKA regulatory type I alpha (PRKAR1A)
  Ligand/B2AR/G-gamma/G-beta/PKA/CFTR/Ezrin/EBP50/EBP50 = complex of 2 EBP50 (NHERF1), PKA catalytic gamma (PRKACG), G-gamma (GNGT1), Ezrin, PKA regulatory type II beta (PRKAR2B), PKA regulatory type I beta (PRKAR1B), B2AR (ADRB2), PKA catalytic beta (PRKACB), PKA regulatory type II alpha (PRKAR2A), Ligand, G-beta (GNB1), PKA regulatory type I alpha (PRKAR1A)
Followed by: step 5

Step 5: Transport
Cl - [cytoplasm] → Cl - [extracellular region]
Catalyst: CFTR {active}

Participating genes (21): 155971, ADCY1, ADRB2, AGT, CCL11, CCL4, CFTR, CXCL12, EDN1, EZR, F2, GNAS, GNB1, GNGT1, NHERF1, PRKACB, PRKACG, PRKAR1A, PRKAR1B, PRKAR2A, PRKAR2B

Pathway: cystic fibrosis transmembrane conductance regulator (cftr) and beta 2 adrenergic receptor (b2ar) pathway
BioCarta (as imported by the Pathway Interaction Database) cftrpathway